aromadendrin 3-O-beta-D-glucopyranoside
Rattus norvegicus, Comparative Toxicogenomics Database, MeSH C554991

Interactions in context:
- aromadendrin 3-O-beta-D-glucopyranoside inhibits the reaction [Dietary Fats results in decreased activity of CAT protein] (PMID 30372826)
- aromadendrin 3-O-beta-D-glucopyranoside inhibits the reaction [Dietary Fats results in decreased expression of CPT1A mRNA] (PMID 30372826)
- aromadendrin 3-O-beta-D-glucopyranoside inhibits the reaction [Dietary Fats results in decreased expression of UCP1 mRNA] (PMID 30372826)

Effects on cell and tissue processes:
- aromadendrin 3-O-beta-D-glucopyranoside inhibits the reaction [Dietary Fats results in increased lipid oxidation], in Serum (PMID 30372826)
- aromadendrin 3-O-beta-D-glucopyranoside inhibits the reaction [[Dietary Fats results in increased lipid oxidation] which results in increased abundance of Thiobarbituric Acid Reactive Substances], in Serum (PMID 30372826)
- aromadendrin 3-O-beta-D-glucopyranoside inhibits the reaction [Dietary Fats results in increased negative regulation of superoxide dismutase activity], in Erythrocytes (PMID 30372826)
